Pathway figure: Comprehensive research strategies for plant diterpene resources, including their structures, biosynthetic pathway, heterologous production and biological activity (Adapted from [96, 126-130])
Paper: Advances in the Structures, Pharmacological Activities, and Biosynthesis of Plant Diterpenoids. Leilei Li, et al. J Microbiol Biotechnol. 2024 Aug 28;34(8). PMC11380518, F1
